# COMP
Organism: Homo sapiens
Identifier: P49747
Protein name: Cartilage oligomeric matrix protein

Regulation collected from pathway and interaction resources:
SOX9 (Transcription factor SOX-9) acts on COMP [SPIKE; PMID 17485346]
Signalling regulators without a cited paper, each activates COMP: IL1B [Wang]
Signalling regulators without a cited paper, each inhibits COMP: ZBTB7A [Wang]
ZBTB7A (Zinc finger and BTB domain-containing protein 7A) represses transcription of COMP [ExTRI, NTNU.Curated, ReMap, TRRUST, DoRothEA confidence D; PMID 15337766, 17485346]
CREBRF (CREB3 regulatory factor) induces transcription of COMP [TRRUST; PMID 15337766]
SOX5 (Transcription factor SOX-5) induces transcription of COMP [ExTRI, GEREDB, NTNU.Curated; PMID 17485346]
SOX6 (Transcription factor SOX-6) induces transcription of COMP [ExTRI, GEREDB, NTNU.Curated; PMID 17485346]
SOX9 (Transcription factor SOX-9) induces transcription of COMP [ExTRI, NTNU.Curated, Pavlidis2021, TFe, DoRothEA confidence A; PMID 17485346]
SP1 (Transcription factor Sp1) induces transcription of COMP [ExTRI, TRRUST, DoRothEA confidence D; PMID 11223338]
Binding partners, no direction known: ADAMTS12 [HINT, IntAct; PMID 16611630, 18485748]; OTX1 [HuRI, IntAct; PMID 25416956, 31515488, 32296183]

Intercellular roles and location: ecm, extracellular, ligand, secreted